Summary graph
Influence of Hyperproteinemia on Insect Innate Immune Function of the Circulatory System in Bombyx mori. Yong-Feng Wang, et al. Biology (Basel). 2021 Feb;10(2):112. PMC7913649, F7

Summary graph. High PPC inhibited phenoloxidase production and melanization of hemolymph in silkworm; high PPC induced granulocytes to phagocytize free tissue fragments in hemolymph, such as dissociated fat body cells; high PPC activated the Toll pathway and Imd pathway in NF-κB signaling, and promoted the large expression of AMPs genes.
